LIMK1 (Homo sapiens): relations recorded in Comparative Toxicogenomics Database
Pathway Commons computed the links between genes from records about chemicals. Many just mean that two genes share a chemical or a treatment in the cited papers.

LIMK1 has its expression controlled by ARHGDIB [PMID 36793247]; TGFB1 [PMID 30165855].
LIMK1 is affected by 17beta-estradiol [PMID 30165855, 31614463]; 2,3,7,8-tetrachlorodibenzodioxine [PMID 12377990]; 3,3',4,4'-tetrachlorobiphenyl [PMID 20638727]; 5-fluorouracil [PMID 34151400]; N(alpha)-methyl-L-tryptophan [PMID 31054353]; N-methyl-4-phenylpyridinium [PMID 12710931]; Resveratrol [PMID 19397895]; S-(1,2-dichlorovinyl)-L-cysteine [PMID 35811015]; U0126 [PMID 12710931]; Y-27632 [PMID 17138966]; all-trans-retinoic acid [PMID 33167477]; amphotericin B [PMID 28534445]; aristolochic acid A [PMID 33212167]; benzene [PMID 33064461]; benzo[a]pyrene [PMID 27901495]; bisphenol A [PMID 31601247, 33376534]; bisphenol F [PMID 31601247]; caffeine [PMID 35688186]; cisplatin [PMID 19561079]; copper(II) sulfate [PMID 19549813]; cyclosporin A [PMID 20106945]; diallyl disulfide [PMID 36793247]; dicrotophos [PMID 28302478]; doxorubicin [PMID 29803840]; fulvestrant [PMID 31601247].
LIMK1 is affected by hydrogen peroxide [PMID 18951874]; lipopolysaccharide [PMID 35811015]; ouabain [PMID 28795476]; paracetamol [PMID 29067470, 33387578]; sodium arsenite [PMID 20308225, 28595984, 34032870]; tacrolimus hydrate [PMID 29380240]; theophylline [PMID 18951874]; valproic acid [PMID 29154799].